MNXR182575: dihydroorotate dehydrogenase

Reaction: ubiquinol-7 + orotate = ubiquinone-7 + (S)-dihydroorotate
Mass and charge balanced.
Compounds:
- ubiquinol-7 (MNXM13205; chebi:84432), C44H68O4, charge 0, SMILES COC1=C(O)C(C)=C(C/C=C(\C)CC/C=C(\C)CC/C=C(\C)CC/C=C(\C)CC/C=C(\C)CC/C=C(\C)CCC=C(C)C)C(O)=C1OC
- orotate (MNXM235; chebi:30839), C5H3N2O4, charge -1, SMILES O=C1C=C(C(=O)[O-])NC(=O)N1
- ubiquinone-7 (MNXM13206; chebi:46448), C44H66O4, charge 0, SMILES COC1=C(OC)C(=O)C(C/C=C(\C)CC/C=C(\C)CC/C=C(\C)CC/C=C(\C)CC/C=C(\C)CC/C=C(\C)CCC=C(C)C)=C(C)C1=O
- (S)-dihydroorotate (MNXM252; chebi:30864), C5H5N2O4, charge -1, SMILES O=C1C[C@@H](C(=O)[O-])NC(=O)N1
EC numbers: 1.3.5.2 (dihydroorotate dehydrogenase (quinone))

The same reaction in each source database:
- ModelSEED rxn38870 (dihydroorotate dehydrogenase; DIHYDROOROTATE-DEHYDROGENASE-RXN.w.chlamyexp.CPD-9717_CPD-9955): S-Dihydroorotate + coenzyme-Q7 = Orotate + ubiquinol(7)
